fumarate(in) + citrate(out) = fumarate(out) + citrate(in)
Rhea reaction RHEA:71727

Participants:
- fumarate [fumarate(2−)] (inside): CHEBI:29806; formula C4H2O4, charge -2; SMILES O=C([O-])/C=C/C(=O)[O-]
- citrate [citrate(3−)] (outside): CHEBI:16947; formula C6H5O7, charge -3; SMILES O=C([O-])CC(O)(CC(=O)[O-])C(=O)[O-]
- fumarate [fumarate(2−)] (outside): CHEBI:29806; formula C4H2O4, charge -2; SMILES O=C([O-])/C=C/C(=O)[O-]
- citrate [citrate(3−)] (inside): CHEBI:16947; formula C6H5O7, charge -3; SMILES O=C([O-])CC(O)(CC(=O)[O-])C(=O)[O-]
Reaction SMILES (left to right): O=C([O-])/C=C/C(=O)[O-].O=C([O-])CC(O)(CC(=O)[O-])C(=O)[O-]>>O=C([O-])/C=C/C(=O)[O-].O=C([O-])CC(O)(CC(=O)[O-])C(=O)[O-]
Status: approved, transport across a membrane, chemically balanced.

Literature: PMID:9696764
